zeatin (cpd38984) in ModelSEED biochemistry

formula C10H13N5O, charge 0; SMILES CC(=CCNc1ncnc2[nH]cnc12)CO; InChIKey UZKQTCBAMSWPJD-UHFFFAOYSA-N

Synonyms: 2-methyl-4-(9H-purin-6-ylamino)but-2-en-1-ol

ChEBI 15333

Consumed in:
- NADPH + H+ + zeatin => NADP + dihydrozeatin (rxn48780)
- UDP-xylose + zeatin <=> UDP + H+ + O-beta-D-xylosylzeatin (rxn48926)
- O-Acetyl-L-serine + zeatin <=> Acetate + H+ + Lupinate (rxn49133)